Target: CUL4A+DDB1+ERCC6+ERCC8+POLR2A+POLR2B+POLR2C+POLR2D+POLR2E+POLR2F+POLR2G+POLR2H+POLR2I+POLR2J+POLR2J2+POLR2J3+POLR2K+POLR2L+POLR2M+RBX1+UVSSA
Organism: Homo sapiens
Identifier: complex of O15514_P0CAP2_P19387_P19388_P24928_P30876_P36954_P52434_P52435_P53803_P61218_P62487_P62875_P62877_Q03468_Q13216_Q13619_Q16531_Q2YD98_Q9GZM3_Q9H1A7

Regulation collected from pathway and interaction resources:
1. Signalling regulators without a cited paper, each activates CUL4A+DDB1+ERCC6+ERCC8+POLR2A+POLR2B+POLR2C+POLR2D+POLR2E+POLR2F+POLR2G+POLR2H+POLR2I+POLR2J+POLR2J2+POLR2J3+POLR2K+POLR2L+POLR2M+RBX1+UVSSA: CUL4A+DDB1+ERCC6+ERCC8+RBX1 [KEGG-MEDICUS]

Intercellular roles and location: intracellular